Text mining of the figure suggests these Homo sapiens genes: CD22, SYK, CD72, LYN, BLNK, BTK, PLCG2, GRB2, RASGRP3, BCL10, CD81, GSK3B, CD19

Caption: Triangulated graph Dt obtained from BCR pathway. Triangulated graph Dt corresponding to the BCR signaling pathway.
Paper: Gene set analysis exploiting the topology of a pathway. Maria Sofia Massa, et al. BMC Syst Biol. 2010;4:121-121. PMC2945950, Figure 6
Pathway figure: Triangulated graph Dt obtained from BCR pathway
